Organism: Ehrlichia canis (strain Jake)

Sub-pathway: L-seryl-tRNA(Sec) from L-serine and tRNA(Sec)
Step 1 of 1: Serine--tRNA ligase, gene serS (Ecaj_0454), UniProt Q3YS14, EC 6.1.1.11
  tRNA(Ser) + L-serine + ATP = L-seryl-tRNA(Ser) + AMP + diphosphate + H(+) [RHEA:12292]
  tRNA(Sec) + L-serine + ATP = L-seryl-tRNA(Sec) + AMP + diphosphate + H(+) [RHEA:42580]
  Location: Cytoplasm
  Evidence for the pathway: by sequence model

Pathway: selenocysteinyl-tRNA(Sec) biosynthesis (aminoacyl-trna biosynthesis) in Ehrlichia canis (strain Jake).
